Pathway: mycolic acid biosynthesis
Organism: Mycolicibacterium paratuberculosis (strain ATCC BAA-968 / K-10) (Mycobacterium paratuberculosis)

Class: Lipid metabolism

Member: Mycobacterial beta-ketoacyl-[acyl-carrier-protein] synthase III, gene fabH (MAP_4028c), UniProt Q73SP5, EC 2.3.1.301
  dodecanoyl-CoA + malonyl-[ACP] + H(+) => 3-oxotetradecanoyl-[ACP] + CO2 + CoA [RHEA:43640]
  Location: Cytoplasm
  Evidence for the pathway: by sequence model
